MNXR201074: reaction in the MetaNetX namespace

Reaction: L-seryl-[protein] + a fatty acyl-CoA = O-fatty acyl-L-seryl-[protein] + CoA
Not balanced or not checked.
Compounds:
- L-seryl-[protein] (MNXM1091328; rheaG:9863)
- a fatty acyl-CoA (MNXM1371183; chebi:77636), C22H31N7O17P3S*, charge -4, SMILES [*]C(=O)SCCNC(=O)CCNC(=O)[C@H](O)C(C)(C)COP(=O)([O-])OP(=O)([O-])OC[C@H]1O[C@@H](N2C=NC3=C2N=CN=C3N)[C@H](O)[C@@H]1OP(=O)([O-])[O-]
- O-fatty acyl-L-seryl-[protein] (MNXM1563264; rheaG:17460)
- CoA (MNXM727276; chebi:57287), C21H32N7O16P3S, charge -4, SMILES CC(C)(COP(=O)([O-])OP(=O)([O-])OC[C@H]1O[C@@H](N2C=NC3=C2N=CN=C3N)[C@H](O)[C@@H]1OP(=O)([O-])[O-])[C@@H](O)C(=O)NCCC(=O)NCCS

The same reaction in each source database:
- Rhea 68272: L-seryl-[protein] + a fatty acyl-CoA = O-fatty acyl-L-seryl-[protein] + CoA
